MNXR194573: reaction in the MetaNetX namespace

Reaction: heptanoyl-CoA + O2 = H2O2 + (2E)-heptenoyl-CoA
Mass and charge balanced.
Compounds:
- heptanoyl-CoA (MNXM1104615; chebi:78811), C28H44N7O17P3S, charge -4, SMILES CCCCCCC(=O)SCCNC(=O)CCNC(=O)[C@H](O)C(C)(C)COP(=O)([O-])OP(=O)([O-])OC[C@H]1O[C@@H](N2C=NC3=C2N=CN=C3N)[C@H](O)[C@@H]1OP(=O)([O-])[O-]
- O2 (MNXM735438; chebi:15379), O2, charge 0, SMILES O=O
- H2O2 (MNXM732620; chebi:16240), H2O2, charge 0, SMILES [H]OO[H]
- (2E)-heptenoyl-CoA (MNXM744515; chebi:166980), C28H42N7O17P3S, charge -4, SMILES CCCC/C=C/C(=O)SCCNC(=O)CCNC(=O)[C@H](O)C(C)(C)COP(=O)([O-])OP(=O)([O-])OC[C@H]1O[C@@H](N2C=NC3=C2N=CN=C3N)[C@H](O)[C@@H]1OP(=O)([O-])[O-]

The same reaction in each source database:
- Rhea 66204: heptanoyl-CoA + O2 = (2E)-heptenoyl-CoA + H2O2
